MNXR153955: MNXR19078

Reaction: Secophenol (MNXM1091836) = 9alpha-Hydroxyandrosta-1,4-diene-3,17-dione (MNXM1092031)
Not balanced or not checked.
Compounds:
- Secophenol (MNXM1091836; biggM:3hsa)
- 9alpha-Hydroxyandrosta-1,4-diene-3,17-dione (MNXM1092031; biggM:9ohadd)

The same reaction in each source database:
- BiGG 3HSA (MNXR19078): Secophenol = 9alpha-Hydroxyandrosta-1,4-diene-3,17-dione
